Pathway: ergosterol biosynthesis
Organism: Saccharomyces cerevisiae (strain ATCC 204508 / S288c) (Baker's yeast)

Class: Steroid metabolism

Member: C-4 methylsterol oxidase ERG25, gene ERG25 (YGR060W), UniProt P53045, EC 1.14.18.-
  4,4-dimethyl-5alpha-cholesta-8,24-dien-3beta-ol + 6 Fe(II)-[cytochrome b5] + 3 O2 + 5 H(+) => 4beta-methylzymosterol-4alpha-carboxylate + 6 Fe(III)-[cytochrome b5] + 4 H2O [RHEA:55244] PMID:12880870, PMID:8552601
  4alpha-methylzymosterol + 6 Fe(II)-[cytochrome b5] + 3 O2 + 5 H(+) => 4alpha-carboxyzymosterol + 6 Fe(III)-[cytochrome b5] + 4 H2O [RHEA:47056] PMID:12880870
  Cofactors: Fe cation
  Location: Endoplasmic reticulum membrane; Single-pass membrane protein
  Function: C-4 methylsterol oxidase; part of the third module of ergosterol biosynthesis pathway that includes the late steps of the pathway (PubMed:12880870, PubMed:29773647, PubMed:8552601). ERG25 is a catalytic component of the C-4 demethylation complex that catalyzes the three-step monooxygenation required for the demethylation of 4,4-dimethyl and 4alpha-methylsterols (PubMed:12880870, PubMed:8552601). The third module or late pathway involves the ergosterol synthesis itself through consecutive reactions that mainly occur in the endoplasmic reticulum (ER) membrane. Firstly, the squalene synthase ERG9 catalyzes the condensation of 2 farnesyl pyrophosphate moieties to form squalene, which is the precursor of all steroids. Squalene synthase is crucial for balancing the incorporation of farnesyl diphosphate (FPP) into sterol and nonsterol isoprene synthesis. Secondly, the squalene epoxidase ERG1 catalyzes the stereospecific oxidation of squalene to (S)-2,3-epoxysqualene, which is considered to be a rate-limiting enzyme in steroid biosynthesis. Then, the lanosterol synthase ERG7 catalyzes the cyclization of (S)-2,3 oxidosqualene to lanosterol, a reaction that forms the sterol core. In the next steps, lanosterol is transformed to zymosterol through a complex process involving various demethylation, reduction and desaturation reactions. The lanosterol 14-alpha-demethylase ERG11 (also known as CYP51) catalyzes C14-demethylation of lanosterol to produce 4,4'-dimethyl cholesta-8,14,24-triene-3-beta-ol, which is critical for ergosterol biosynthesis. The C-14 reductase ERG24 reduces the C14=C15 double bond of 4,4-dimethyl-cholesta-8,14,24-trienol to produce 4,4-dimethyl-cholesta-8,24-dienol. 4,4-dimethyl-cholesta-8,24-dienol is substrate of the C-4 demethylation complex ERG25-ERG26-ERG27 in which ERG25 catalyzes the three-step monooxygenation required for the demethylation of 4,4-dimethyl and 4alpha-methylsterols, ERG26 catalyzes the oxidative decarboxylation that results in a reduction of the 3-beta-hydroxy group at the C-3 carbon to an oxo group, and ERG27 is responsible for the reduction of the keto group on the C-3. ERG28 has a role as a scaffold to help anchor ERG25, ERG26 and ERG27 to the endoplasmic reticulum and ERG29 regulates the activity of the iron-containing C4-methylsterol oxidase ERG25. Then, the sterol 24-C-methyltransferase ERG6 catalyzes the methyl transfer from S-adenosyl-methionine to the C-24 of zymosterol to form fecosterol. The C-8 sterol isomerase ERG2 catalyzes the reaction which results in unsaturation at C-7 in the B ring of sterols and thus converts fecosterol to episterol. The sterol-C5-desaturase ERG3 then catalyzes the introduction of a C-5 double bond in the B ring to produce 5-dehydroepisterol. The C-22 sterol desaturase ERG5 further converts 5-dehydroepisterol into ergosta-5,7,22,24(28)-tetraen-3beta-ol by forming the C-22(23) double bond in the sterol side chain. Finally, ergosta-5,7,22,24(28)-tetraen-3beta-ol is substrate of the C-24(28) sterol reductase ERG4 to produce ergosterol (PubMed:32679672).
  Evidence for the pathway: experimental (PMID:12880870, PMID:8552601)

Sub-pathway: ergosterol from zymosterol
Step 1 of 5: Sterol 24-C-methyltransferase ERG6, gene ERG6 (YML008C), UniProt P25087, EC 2.1.1.41
  zymosterol + S-adenosyl-L-methionine => fecosterol + S-adenosyl-L-homocysteine + H(+) [RHEA:21128] PMID:6363386
  Location: Microsome. Mitochondrion
  Function: Sterol 24-C-methyltransferase; part of the third module of ergosterol biosynthesis pathway that includes the late steps of the pathway (PubMed:6363386). ERG6 catalyzes the methyl transfer from S-adenosyl-methionine to the C-24 of zymosterol to form fecosterol (PubMed:6363386). The third module or late pathway involves the ergosterol synthesis itself through consecutive reactions that mainly occur in the endoplasmic reticulum (ER) membrane. Firstly, the squalene synthase ERG9 catalyzes the condensation of 2 farnesyl pyrophosphate moieties to form squalene, which is the precursor of all steroids. Squalene synthase is crucial for balancing the incorporation of farnesyl diphosphate (FPP) into sterol and nonsterol isoprene synthesis. Secondly, the squalene epoxidase ERG1 catalyzes the stereospecific oxidation of squalene to (S)-2,3-epoxysqualene, which is considered to be a rate-limiting enzyme in steroid biosynthesis. Then, the lanosterol synthase ERG7 catalyzes the cyclization of (S)-2,3 oxidosqualene to lanosterol, a reaction that forms the sterol core. In the next steps, lanosterol is transformed to zymosterol through a complex process involving various demethylation, reduction and desaturation reactions. The lanosterol 14-alpha-demethylase ERG11 (also known as CYP51) catalyzes C14-demethylation of lanosterol to produce 4,4'-dimethyl cholesta-8,14,24-triene-3-beta-ol, which is critical for ergosterol biosynthesis. The C-14 reductase ERG24 reduces the C14=C15 double bond of 4,4-dimethyl-cholesta-8,14,24-trienol to produce 4,4-dimethyl-cholesta-8,24-dienol. 4,4-dimethyl-cholesta-8,24-dienol is substrate of the C-4 demethylation complex ERG25-ERG26-ERG27 in which ERG25 catalyzes the three-step monooxygenation required for the demethylation of 4,4-dimethyl and 4alpha-methylsterols, ERG26 catalyzes the oxidative decarboxylation that results in a reduction of the 3-beta-hydroxy group at the C-3 carbon to an oxo group, and ERG27 is responsible for the reduction of the keto group on the C-3. ERG28 has a role as a scaffold to help anchor ERG25, ERG26 and ERG27 to the endoplasmic reticulum and ERG29 regulates the activity of the iron-containing C4-methylsterol oxidase ERG25. Then, the sterol 24-C-methyltransferase ERG6 catalyzes the methyl transfer from S-adenosyl-methionine to the C-24 of zymosterol to form fecosterol. The C-8 sterol isomerase ERG2 catalyzes the reaction which results in unsaturation at C-7 in the B ring of sterols and thus converts fecosterol to episterol. The sterol-C5-desaturase ERG3 then catalyzes the introduction of a C-5 double bond in the B ring to produce 5-dehydroepisterol. The C-22 sterol desaturase ERG5 further converts 5-dehydroepisterol into ergosta-5,7,22,24(28)-tetraen-3beta-ol by forming the C-22(23) double bond in the sterol side chain. Finally, ergosta-5,7,22,24(28)-tetraen-3beta-ol is substrate of the C-24(28) sterol reductase ERG4 to produce ergosterol (PubMed:32679672).
  Evidence for the pathway: experimental (PMID:6363386)
Step 2 of 5: C-8 sterol isomerase ERG2, gene ERG2 (YMR202W), UniProt P32352, EC 5.-.-.-
  fecosterol => episterol [RHEA:33435]
  Regulation: Catalytic activity is inhibited by the morphilines tridemorph, fenpropimorph, and fenpropidin.
  Location: Endoplasmic reticulum membrane; Single-pass membrane protein
  Evidence for the pathway: experimental
Step 3 of 5: Delta(7)-sterol 5(6)-desaturase ERG3, gene ERG3 (YLR056W), UniProt P32353, EC 1.14.19.20
  episterol + 2 Fe(II)-[cytochrome b5] + O2 + 2 H(+) => 5-dehydroepisterol + 2 Fe(III)-[cytochrome b5] + 2 H2O [RHEA:46560] PMID:1864507
  Cofactors: Fe cation
  Location: Endoplasmic reticulum membrane; Multi-pass membrane protein
  Evidence for the pathway: experimental (PMID:1864507)
Step 4 of 5: C-22 sterol desaturase ERG5, gene ERG5 (YMR015C), UniProt P54781, EC 1.14.19.41
  5-dehydroepisterol + NADPH + O2 + H(+) => ergosta-5,7,22,24(28)-tetraen-3beta-ol + NADP(+) + 2 H2O [RHEA:33467] PMID:8543054, PMID:8635732
  Cofactors: heme
  Location: Endoplasmic reticulum membrane; Single-pass membrane protein
  Function: C-22 sterol desaturase; part of the third module of ergosterol biosynthesis pathway that includes the late steps of the pathway (PubMed:8543054, PubMed:8635732). ERG5 converts 5-dehydroepisterol into ergosta-5,7,22,24(28)-tetraen-3beta-ol by forming the C-22(23) double bond in the sterol side chain (PubMed:8543054, PubMed:8635732). The third module or late pathway involves the ergosterol synthesis itself through consecutive reactions that mainly occur in the endoplasmic reticulum (ER) membrane. Firstly, the squalene synthase ERG9 catalyzes the condensation of 2 farnesyl pyrophosphate moieties to form squalene, which is the precursor of all steroids. Squalene synthase is crucial for balancing the incorporation of farnesyl diphosphate (FPP) into sterol and nonsterol isoprene synthesis. Secondly, the squalene epoxidase ERG1 catalyzes the stereospecific oxidation of squalene to (S)-2,3-epoxysqualene, which is considered to be a rate-limiting enzyme in steroid biosynthesis. Then, the lanosterol synthase ERG7 catalyzes the cyclization of (S)-2,3 oxidosqualene to lanosterol, a reaction that forms the sterol core. In the next steps, lanosterol is transformed to zymosterol through a complex process involving various demethylation, reduction and desaturation reactions. The lanosterol 14-alpha-demethylase ERG11 (also known as CYP51) catalyzes C14-demethylation of lanosterol to produce 4,4'-dimethyl cholesta-8,14,24-triene-3-beta-ol, which is critical for ergosterol biosynthesis. The C-14 reductase ERG24 reduces the C14=C15 double bond of 4,4-dimethyl-cholesta-8,14,24-trienol to produce 4,4-dimethyl-cholesta-8,24-dienol. 4,4-dimethyl-cholesta-8,24-dienol is substrate of the C-4 demethylation complex ERG25-ERG26-ERG27 in which ERG25 catalyzes the three-step monooxygenation required for the demethylation of 4,4-dimethyl and 4alpha-methylsterols, ERG26 catalyzes the oxidative decarboxylation that results in a reduction of the 3-beta-hydroxy group at the C-3 carbon to an oxo group, and ERG27 is responsible for the reduction of the keto group on the C-3. ERG28 has a role as a scaffold to help anchor ERG25, ERG26 and ERG27 to the endoplasmic reticulum and ERG29 regulates the activity of the iron-containing C4-methylsterol oxidase ERG25. Then, the sterol 24-C-methyltransferase ERG6 catalyzes the methyl transfer from S-adenosyl-methionine to the C-24 of zymosterol to form fecosterol. The C-8 sterol isomerase ERG2 catalyzes the reaction which results in unsaturation at C-7 in the B ring of sterols and thus converts fecosterol to episterol. The sterol-C5-desaturase ERG3 then catalyzes the introduction of a C-5 double bond in the B ring to produce 5-dehydroepisterol. The C-22 sterol desaturase ERG5 further converts 5-dehydroepisterol into ergosta-5,7,22,24(28)-tetraen-3beta-ol by forming the C-22(23) double bond in the sterol side chain. Finally, ergosta-5,7,22,24(28)-tetraen-3beta-ol is substrate of the C-24(28) sterol reductase ERG4 to produce ergosterol (PubMed:32679672).
  Evidence for the pathway: experimental (PMID:8635732)
Step 5 of 5: Delta(24(24(1)))-sterol reductase ERG4, gene ERG4 (YGL012W), UniProt P25340, EC 1.3.1.71
  ergosta-5,7,22,24(28)-tetraen-3beta-ol + NADPH + H(+) => ergosterol + NADP(+) [RHEA:18501] PMID:10722850
  Location: Endoplasmic reticulum membrane; Multi-pass membrane protein
  Function: C-24(28) sterol reductase; part of the third module of ergosterol biosynthesis pathway that includes the late steps of the pathway (PubMed:10722850, PubMed:12882006, PubMed:8125337). ERG4 Catalyzes the last step of ergosterol biosynthesis by converting ergosta-5,7,22,24(28)-tetraen-3beta-ol into ergosterol (PubMed:10722850, PubMed:12882006). The third module or late pathway involves the ergosterol synthesis itself through consecutive reactions that mainly occur in the endoplasmic reticulum (ER) membrane. Firstly, the squalene synthase ERG9 catalyzes the condensation of 2 farnesyl pyrophosphate moieties to form squalene, which is the precursor of all steroids. Squalene synthase is crucial for balancing the incorporation of farnesyl diphosphate (FPP) into sterol and nonsterol isoprene synthesis. Secondly, the squalene epoxidase ERG1 catalyzes the stereospecific oxidation of squalene to (S)-2,3-epoxysqualene, which is considered to be a rate-limiting enzyme in steroid biosynthesis. Then, the lanosterol synthase ERG7 catalyzes the cyclization of (S)-2,3 oxidosqualene to lanosterol, a reaction that forms the sterol core. In the next steps, lanosterol is transformed to zymosterol through a complex process involving various demethylation, reduction and desaturation reactions. The lanosterol 14-alpha-demethylase ERG11 (also known as CYP51) catalyzes C14-demethylation of lanosterol to produce 4,4'-dimethyl cholesta-8,14,24-triene-3-beta-ol, which is critical for ergosterol biosynthesis. The C-14 reductase ERG24 reduces the C14=C15 double bond of 4,4-dimethyl-cholesta-8,14,24-trienol to produce 4,4-dimethyl-cholesta-8,24-dienol. 4,4-dimethyl-cholesta-8,24-dienol is substrate of the C-4 demethylation complex ERG25-ERG26-ERG27 in which ERG25 catalyzes the three-step monooxygenation required for the demethylation of 4,4-dimethyl and 4alpha-methylsterols, ERG26 catalyzes the oxidative decarboxylation that results in a reduction of the 3-beta-hydroxy group at the C-3 carbon to an oxo group, and ERG27 is responsible for the reduction of the keto group on the C-3. ERG28 has a role as a scaffold to help anchor ERG25, ERG26 and ERG27 to the endoplasmic reticulum and ERG29 regulates the activity of the iron-containing C4-methylsterol oxidase ERG25. Then, the sterol 24-C-methyltransferase ERG6 catalyzes the methyl transfer from S-adenosyl-methionine to the C-24 of zymosterol to form fecosterol. The C-8 sterol isomerase ERG2 catalyzes the reaction which results in unsaturation at C-7 in the B ring of sterols and thus converts fecosterol to episterol. The sterol-C5-desaturase ERG3 then catalyzes the introduction of a C-5 double bond in the B ring to produce 5-dehydroepisterol. The C-22 sterol desaturase ERG5 further converts 5-dehydroepisterol into ergosta-5,7,22,24(28)-tetraen-3beta-ol by forming the C-22(23) double bond in the sterol side chain. Finally, ergosta-5,7,22,24(28)-tetraen-3beta-ol is substrate of the C-24(28) sterol reductase ERG4 to produce ergosterol (PubMed:32679672).
  Evidence for the pathway: experimental (PMID:10722850)
